Curated chemical-gene interactions, Comparative Toxicogenomics Database
Organism: Homo sapiens

Effects on cell and tissue processes:
- the compound results in decreased cell population proliferation, in Ovary, Cell Line, Tumor (PMID 26877780)

Compound: BI 6727 (MeSH C541363)
